Pathway figure: Revolution of CAR Engineering For Next-Generation Immunotherapy In Solid Tumors
Paper: Revolution of CAR Engineering For Next-Generation Immunotherapy In Solid Tumors. Tao Yu, et al. Front Immunol. 2022;13:936496. PMC9315443, F5
Candidate Homo sapiens genes, from OCR of the figure and alias matching: IRF7, CD28, MYD88, CD40, ICOS, CD27

Caption: Representative designs of CARs with co-stimulatory domains. Diagrams of CARs with co-stimulatory domains. 1) Co-expressing 4-1BBL and CD28 could recruit the host immune response against the tumor through the IRF7/IFN-β pathway. 2) TLR could combine MyD88 to activate NF-κB. 3) MyD88/CD40 promoted T-cell proliferation. 4) ICOS increased the production of IL-17 and enhanced the survival of T cells. 5) CD27-based CAR-T cells secreted Th1 cytokines (IFN-γ, TNF-α, and IL-2) and were resistant to apoptosis. Figure created using BioRender.com.
